sphingosine-1-phosphate palmitaldehyde-lyase (phosphoethanolamine-forming)
KEGG reaction R06516

Equation:
Sphingosine 1-phosphate <=> Ethanolamine phosphate + Hexadecenal

Compounds:
- Ethanolamine phosphate (C00346, C2H8NO4P)
- Hexadecenal (C06123, C16H30O)
- Sphingosine 1-phosphate (C06124, C18H38NO5P)

Substrate-product pairs:
- Ethanolamine phosphate / Sphingosine 1-phosphate (RC00264)
- Hexadecenal / Sphingosine 1-phosphate (RC01266)

Pathways:
- Sphingolipid metabolism (map00600)
- Metabolic pathways (map01100)

Modules:
- Sphingosine degradation (M00100)

Enzymes:
- sphinganine-1-phosphate aldolase (EC 4.1.2.27)
- (EC 4.1.2.-)

Orthologs:
- sphinganine-1-phosphate aldolase (SGPL1, DPL1, K01634): human SGPL1; budding yeast DPL1; Arabidopsis DPL1
